SynGO synapse annotation of Ctnnb1
Organism: Mus musculus
Type: Gene Ontology causal activity model
Rationale: To detect 13-catenin, the authors used mouse mAb 5H10 or rabbit polyclonal antibodies (Shibamoto et al., 1995). beta-catenin selective monoclonal antibody is used in immunoperoxidase and immunogold labelling of cerebellum and cortex. The authors highlighted recruitment to symmetrical pre- and post synaptic adherence apposition that tend to border release site. They also show early developmental recruitment of this symmetrical adhesive structures prior to synaptic vesicle clustering.. Experimental description: Materials and methods. "For adult mice those older than 1 mo were used.........The days when the animals were born was regarded as postnatal day 0. The study also used chicken tissue but figures for the annotation involved mouse tissue.
Gene products: Ctnnb1

Annotated activities:
1. activity of Ctnnb1 [electron microscopy, immunodetection assay: PMID 8909549]
   occurs in: presynaptic membrane (part of cerebral cortex) [PMID 8909549]
2. activity of Ctnnb1 [electron microscopy, immunodetection assay: PMID 8909549]
   occurs in: presynaptic membrane (part of cerebellum) [PMID 8909549]